An enzyme

[Reaction]
  ATP + imidazole-4-acetate + 5-phosphoribosyl diphosphate + H2O = ADP + phosphate + 1-(5-phosphoribosyl)imidazole-4-acetate + diphosphate

[Reactions in KEGG]
  ATP + Imidazole-4-acetate + 5-Phospho-alpha-D-ribose 1-diphosphate + H2O <=> ADP + Orthophosphate + 1-(5-Phosphoribosyl)imidazole-4-acetate + Diphosphate (R04068)

[Substrates]
  ATP; imidazole-4-acetate; 5-phosphoribosyl diphosphate; H2O

[Products]
  ADP; phosphate; 1-(5-phosphoribosyl)imidazole-4-acetate; diphosphate

[Pathways]
  Histidine metabolism (map00340)

This enzyme is imidazoleacetate---phosphoribosyldiphosphate ligase.
EC 6.3.4.8
Class: Ligases > Forming carbon-nitrogen bonds > Other carbon-nitrogen ligases
Systematic name: imidazoleacetate:5-phosphoribosyl-diphosphate ligase (ADP- and diphosphate-forming)
Also called: 5-phosphoribosylimidazoleacetate synthetase

[History]
  EC 6.3.4.8 created 1972

[References]
  CROWLEY GM. THE ENZYMATIC SYNTHESIS OF 5'-PHOSPHORIBOSYLIMIDAZOLEACETIC ACID. J Biol Chem 239:2593-601 (1964) PMID:14235540
